Pathway figure: Different micro-RNA expression profiles between EVs from EGFR-mutant cells and EVs from EGFR wild-type cells and associated regulatory signal pathway
Paper: Extracellular Vesicle miR-200c Enhances Gefitinib Sensitivity in Heterogeneous EGFR-Mutant NSCLC. Chien-Chung Lin, et al. Biomedicines. 2021 Mar;9(3):243. PMC7997352, F5

Caption: Different micro-RNA expression profiles between EVs from EGFR-mutant cells and EVs from EGFR wild-type cells and associated regulatory signal pathway. (A) Differential miRNA expression in EVs from PC9 cells compared to those from CL1-5 cells. (B) A miRNA regulatory signal network analysis was performed using ingenuity pathway analysis (IPA) software. (C) This gene network displayed the top ranked network found associated with the mi200. Red and green tags represent the upregulated and downregulated genes, respectively.
